MNXR203062: reaction in the MetaNetX namespace

Reaction: CMP-N-acetyl-9-O-acetyl-beta-neuraminate = CMP-N-acetyl-8-O-acetyl-beta-neuraminate
Mass and charge balanced.
Compounds:
- CMP-N-acetyl-9-O-acetyl-beta-neuraminate (MNXM1410704; chebi:229947), C22H31N4O17P, charge -2, SMILES CC(=O)N[C@H]1[C@H]([C@H](O)[C@H](O)COC(C)=O)O[C@](OP(=O)([O-])OC[C@H]2O[C@@H](N3C=CC(N)=NC3=O)[C@H](O)[C@@H]2O)(C(=O)[O-])C[C@@H]1O
- CMP-N-acetyl-8-O-acetyl-beta-neuraminate (MNXM1410718; chebi:229977), C22H31N4O17P, charge -2, SMILES CC(=O)N[C@H]1[C@H]([C@H](O)[C@@H](CO)OC(C)=O)O[C@](OP(=O)([O-])OC[C@H]2O[C@@H](N3C=CC(N)=NC3=O)[C@H](O)[C@@H]2O)(C(=O)[O-])C[C@@H]1O

The same reaction in each source database:
- Rhea 79563: CMP-N-acetyl-8-O-acetyl-beta-neuraminate = CMP-N-acetyl-9-O-acetyl-beta-neuraminate
